A KEGG ortholog group

## Reactions catalysed
- ATP + Nicotinamide D-ribonucleotide <=> Diphosphate + NAD+ (R00137)
- ATP + Nicotinamide-beta-riboside <=> ADP + Nicotinamide D-ribonucleotide (R02324)
- ATP + Nicotinate D-ribonucleotide <=> Diphosphate + Deamino-NAD+ (R03005)

## Pathways
- Nicotinate and nicotinamide metabolism (map00760)
- Metabolic pathways (map01100)

## Functional classification
- KEGG Orthology (KO) > Brite Hierarchies > Protein families: genetic information processing > Transcription factors
- Enzymes > 2. Transferases > 2.7  Transferring phosphorus-containing groups > 2.7.1  Phosphotransferases with an alcohol group as acceptor > 2.7.1.22  ribosylnicotinamide kinase
- Enzymes > 2. Transferases > 2.7  Transferring phosphorus-containing groups > 2.7.7  Nucleotidyltransferases > 2.7.7.1  nicotinamide-nucleotide adenylyltransferase
- Transcription factors > Prokaryotic type > Helix-turn-helix > Other families

The ortholog described above: HTH-type transcriptional regulator, transcriptional repressor of NAD biosynthesis genes
KEGG ortholog K06211
Symbol: nadR
EC: 2.7.7.1, 2.7.1.22

## Genes in model organisms
- Escherichia coli K-12 MG1655: nadR
- Mycobacterium tuberculosis H37Rv: nadR

## Cross-references
- COG: COG1056 COG1396 COG3172
- GO: 0000309 0050262

## References
- Gerlach G and Reidl J. NAD+ utilization in Pasteurellaceae: simplification of a complex pathway. J Bacteriol 188:6719-27 (2006) doi:10.1128/JB.00432-06
- Raffaelli N et al. The Escherichia coli NadR regulator is endowed with nicotinamide mononucleotide adenylyltransferase activity. J Bacteriol 181:5509-11 (1999) doi:10.1128/JB.181.17.5509-5511.1999
